Drug: Clemizole undecylate (JAN)
KEGG drug D02013

Properties:
* Formula: C19H20ClN3. C11H22O2
* Exact mass: 511.2966
* Mol weight: 512.12

Efficacy:
* Antiallergic, Antipruritic, TRP channel inhibitor

Targets:
* TRPC5

Pathways of the targets:
* Axon guidance (hsa04360)

Classification:
* Target-based classification of drugs > Ion channels > Voltage-gated ion channels > Transient receptor potential channels > TRPC5

Comment:
* Chemical structure group: DG02846

Cross-references:
* CAS: 61853-30-3
* PubChem: 7849075
* LigandBox: D02013
* NIKKAJI: J310.986K
